MUS81-EME1
Signalling relations curated in SPIKE. Organism: Homo sapiens.
endonuclease involved in proccessing of replication fork collapse

Genes Dev. 2008 22:1093?1106. 

Complex with members: MUS81, EME1
Upstream: RAD54L activates (+) MUS81-EME1 by physical interaction, acting on MUS81 [Mazina 2008, PMID 19017809]
Downstream: MUS81-EME1 activates (+) the regulation of DSB by ICL, acting on ICL [McCabe 2009, PMID 19452447]
Interacts with: DCLRE1B (IP) [PMID 18469862]; SLX4 [PMID 19596235, 20658648]